Pathway figure: USP13: Multiple Functions and Target Inhibition
Paper: USP13: Multiple Functions and Target Inhibition. Xiaolong Li, et al. Front Cell Dev Biol. 2022;10:875124. PMC9014248, F3
Automatic matches of the figure's words to Homo sapiens gene names (unchecked): TOPBP1, CDK2, USP13, OGDH, ATR, ATM, BRCA1, ACLY, SGTA, ATG14, UBL4A, BAG6, VCP

Caption: Cellular Function of USP13. (A) In energy metabolism, USP13 promotes cell energy metabolism by removing OGDH and ACLY degradation signals. (B) In autophagy, USP13 is recruited by auto-ubiquitinated NEDD4-1 to remove VPS34 subunit degradation signal. On the other hand, USP13 deubiquitinated Beclin-1 and removed the degradation signal of Beclin-1. Consequently, the VPS34 complex initiates autophagosome formation. K27-linked Ub chains are green, K48-linked Ub chains are pink. (C) In DNA damage reaction, USP13 antagonizes E3 ubiquitin ligase hHYD to remove the TopBP1 degradation signal, then TopBP1 activates the ATR signaling pathway and ultimately activates the G1-S phase checkpoint, making cells remain in the G1 phase. In addition, phosphorylated USP13 by ATM is recruited to DNA damage sites to cleave the other Ub chains to facilitate K63-linked ubiquitin chains, which promotes RAP80 localization and ultimately activates the G2-M phase checkpoint, making cells remain in the G2 phase. K48-linked Ub chains are pink. Phosphorylation is yellow. (D) In ERAD, hyper-ubiquitination of UBL4A can induce the cleavage and inactivation of Bag6, causing ERAD inhibition and inhibiting the interaction of UBL4A with SGTA directly. USP13 interacts physically with gp78 and Bag6, removing hyper-ubiquitination of UBL4A, controlling precisely the ERAD process. Unknown-linked Ub chains are orange.
